endoplasmic reticulum
Organism: Homo sapiens
Source: LOCATE, location

Members (811):
- A1CF, AADAC, AATK, ABCA7, ABCB9, ABCG1, ABCG5, ABCG8, ABHD14A, ABL1, ACAT2, ACER1, ACER3, ACSL1, ADAM19, ADGRF5, AGAP2, AHSA1, AKAP1, AKT1S1, ALDH3A1, ALDH3A2, ALG1, ALG10, ALG12, ALG2, ALG5, ALG6, ALG8, ALG9, ALOX15B, ALOX5AP, AMFR, ANK2, ANKRD13C, ANO5, ANTXR2, ANXA6, ANXA7, APBA2, APBB1, APEX1, APH1A, APH1B, APLP1, APOC1, APOM, APP, ARB2A, ARFGEF2
- ARSD, ARSF, ARSG, ART1, ASAH2, ASGR1, ASGR2, ASPH, ATF6, ATF6B, ATP2A1, ATP2A2, ATP2A3, ATP5F1B, ATP6AP1, ATP6V0C, ATP6V1E1, ATP7A, AVPR2, AWAT1, B3GALNT1, B3GLCT, B4GALNT1, BACE1, BACE2, BANP, BCAP29, BCAP31, BCAR1, BCL2, BEST1, BFAR, BGN, BIK, BLMH, BSCL2, C1QBP, C3, CABP1, CABP2, CABP4, CACNA1E, CALR, CALR3, CALU, CALY, CAMLG, CANX, CASP4, CASP7
- CBY1, CCDC3, CCNA2, CD14, CD320, CD4, CD74, CDIPT, CDS1, CEL, CERK, CERS1, CERS5, CERS6, CES1, CES2, CFAP46, CFH, CH25H, CHGA, CHRNG, CHST14, CISD2, CLCC1, CLEC4D, CLGN, CLN3, CLN6, CLN8, CLSTN2, CLSTN3, CNBP, CNIH4, CNST, COMT, COPE, CPD, CPED1, CRAT, CREB3, CREB3L1, CREB3L3, CREG1, CRELD1, CRISPLD2, CTSA, CTSB, CTSD, CTSE, CTSS
- CTSW, CTSZ, CXCL5, CYB5A, CYB5R4, CYP17A1, CYP19A1, CYP1A1, CYP1A2, CYP26A1, CYP26B1, CYP2A13, CYP2A6, CYP2B6, CYP2C18, CYP2C19, CYP2C8, CYP2C9, CYP2D6, CYP2E1, CYP2F1, CYP2S1, CYP39A1, CYP3A43, CYP3A7, CYP46A1, CYP4A11, CYP4B1, CYP4F11, CYP4F8, CYP4Z1, CYP51A1, CYP7A1, CYP7B1, CYP8B1, DAD1, DDOST, DECR1, DERL1, DERL2, DERL3, DGKD, DHCR24, DHCR7, DHDDS, DHRS1, DICER1, DIO1, DLG3, DNAJB11
- DNAJB9, DNAJC10, DNAJC14, DNAJC30, DNAJC5, DNASE1, DNASE1L1, DNASE1L2, DNM1L, DPAGT1, DPM2, DPM3, DPY19L2P2, DRD1, DSE, DUOX1, DUOX2, DUOXA2, EBP, ECM2, EDEM1, EDEM3, EDNRB, EGFL8, EHD4, EIF2AK3, ELOVL4, EMD, EMID1, ENTPD5, ENTPD6, EPHA5, EPM2A, EPOR, ERAP2, ERG28, ERLIN2, ERN1, ERN2, ERO1A, ERO1B, ERP29, ERP44, EXT1, EXT2, EXTL1, F2RL2, F5, F9, FAAH
- FABP5, FAIM2, FAM3A, FATE1, FCER1A, FGB, FGF22, FIBP, FIG4, FKBP10, FKBP14, FKBP7, FKBP9, FKBP9P1, FMO2, FMO3, FNDC4, FNDC5, FOS, G6PC1, GAK, GAL3ST1, GAL3ST4, GALNT1, GANAB, GDI2, GIMAP4, GIMAP5, GIMAP7, GIT2, GLA, GNAI2, GNAZ, GOLGA5, GOLIM4, GOLT1B, GOSR2, GPAA1, GPAT3, GPC2, GPER1, GPR143, GPRC5C, GRB14, GRIA2, GRIK5, GRIN1, GRK4, GRM1, GSPT1
- GUSB, H6PD, HACD2, HAP1, HAX1, HERPUD1, HEXB, HHATL, HLA-DMA, HLA-DOA, HLA-DOB, HLA-DRA, HM13, HMGCL, HMGCR, HMOX1, HMOX2, HOMER1, HOMER2, HOOK3, HPSE, HSD11B1, HSD17B12, HSD17B2, HSD17B6, HSD3B1, HSD3B2, HSD3B7, HSP90B1, HSPA13, HSPA9, HSPD1, HTR2A, HTR3A, HTRA2, HYOU1, ICA1, ICMT, IDS, IER3, IER3IP1, IFI27, IGF1, IL15, IL24, IL4I1, IL9R, INHA, INMT, INPP5K
- INSIG1, IPP, IRAG1, IRAG2, ITGB1, ITGB1BP2, ITM2C, ITPR3, JAKMIP1, JKAMP, JPH1, JPH2, JPH3, KCNA2, KCNA6, KCNG3, KCNG4, KCNH2, KCNIP3, KCNIP4, KCNN1, KCNN2, KCNN3, KCNQ2, KCNRG, KCNV2, KDELR2, KDSR, KIF1C, KIFAP3, KLK13, KTN1, KYAT1, LAMP2, LAT, LCLAT1, LCTL, LEMD3, LIFR, LIMK2, LMAN1, LMAN2L, LONP1, LPGAT1, LRIT1, LRP6, LRRC8C, LSG1, LSS, LTC4S
- LTK, LYPLA1, LYSMD3, MAGT1, MAL, MAMDC2, MAN1A1, MAN1B1, MBTPS1, MC2R, MCFD2, MESD, MGAT4D, MGMT, MGST1, MGST2, MGST3, MME, MMEL1, MMGT1, MMP16, MOGAT2, MOGS, MOXD1, MPIG6B, MPO, MRAP, MS4A3, MSMB, MSMO1, MSR1, MSRB3, MTHFR, MTOR, MTTP, MUC1, MUC16, MUC2, MX1, MYO18A, NAPG, NAXE, NCLN, NDUFB8, NECAB3, NEU1, NHLRC1, NOMO1, NOTCH2, NPC1
- NRGN, NRP1, NSDHL, NT5C1B, NT5C3A, NTRK1, NUP62, OAS2, OAS3, OGN, OLFM1, ORMDL2, OSBPL5, OSBPL7, P3H2, P4HA1, P4HA2, P4HTM, PACS2, PAK2, PAM, PAM16, PARM1, PCSK6, PCYT1B, PDCD6, PDE3B, PDIA2, PDIA4, PDIA5, PDIA6, PDILT, PDSS1, PDZD2, PEDS1, PEMT, PGAP1, PGS1, PHKA1, PHTF1, PHTF2, PI4K2A, PI4K2B, PI4KB, PICK1, PIGA, PIGB, PIGH, PIGK, PIGM
- PIGN, PIGO, PIGQ, PIGT, PIGZ, PIP4K2B, PJA2, PKMYT1, PLA2G12A, PLA2G2A, PLA2G6, PLCD4, PLCL2, PLEKHA2, PLIN2, PLN, PLOD2, PLOD3, PLP1, PLP2, PLPBP, PLXNB3, PNKD, PNPLA6, POGLUT2, POM121, POM121C, POMC, POMT1, POMT2, POR, PPIB, PPIC, PPT2, PRDX4, PREB, PRKCSH, PRKN, PRSS33, PSEN1, PSEN2, PSENEN, PSMA4, PSMB8, PSME2, PSMF1, PTGES2, PTGFRN, PTGIS, PTGS1
- PTGS2, PTN, PTP4A1, PTPN1, PTPN2, PYGM, QSOX1, RAB1A, RAB24, RAB2A, RAMP1, RASGRF1, RASGRF2, RC3H2, RCE1, RCN1, RCN2, RDH10, RDH11, RGL4, RGMA, RHOQ, RNF128, RNF170, RNF180, RPL10, RPN1, RRAS2, RSAD2, RTN1, RTN2, RTN3, RTN4, RTN4R, RYR1, S100A7, SACM1L, SAR1A, SAR1B, SC5D, SCAMP5, SCAP, SCARA3, SCD, SCD5, SCP2, SDCBP, SDF2L1, SEC11A, SEC11C
- SEC13, SEC14L3, SEC14L4, SEC22A, SEC22B, SEC22C, SEC23A, SEC23B, SEC23IP, SEC24C, SEC24D, SEC31A, SEC61A1, SEC61G, SEC62, SEC63, SEMA3B, SEMA4F, SERP1, SERPINA1, SERPINB5, SERPINH1, SET, SFTPB, SGK1, SGPL1, SGPP1, SGPP2, SHISA5, SHPK, SIGMAR1, SIL1, SLAMF7, SLC10A3, SLC10A7, SLC19A4P, SLC25A20, SLC27A2, SLC27A5, SLC2A13, SLC2A8, SLC30A8, SLC31A1, SLC33A1, SLC35D1, SLC36A1, SLC37A3, SLC39A1, SLC39A6, SLC39A7
- SLC41A2, SLC52A1, SLC6A3, SLC6A4, SLC8B1, SLN, SMPD1, SNX14, SOAT1, SOAT2, SORT1, SPCS3, SPNS1, SPPL3, SPTLC1, SPTLC2, SQLE, SRD5A1, SRD5A2, SREBF1, SREBF2, SRP68, SRPRB, SSPN, SSR2, SSR3, SSR4, SSTR3, ST6GAL1, STAU1, STIM1, STIM2, STRA6, STS, STUB1, STX16, STX18, STX5, STX8, SUMF1, SUMF2, SURF4, SV2A, SYNCRIP, SYNPR, SYPL1, SYPL2, SYT2, SYVN1, TAFA1
- TAFAZZIN, TAP2, TAPBP, TAPBPL, TBXAS1, TCTN3, TECR, TFPI2, TG, TGFA, THY1, TLCD3B, TM7SF2, TMBIM6, TMED10, TMEM117, TMEM130, TMEM132A, TMEM185A, TMEM187, TMEM43, TMEM50A, TMEM50B, TMEM9, TMEM98, TMPRSS3, TMTC2, TMUB2, TMX1, TNFRSF6B, TOMM40, TOR1A, TOR1AIP1, TOR3A, TP53, TPST2, TPTE, TPTE2, TRADD, TRAM1, TRAM2, TRAPPC2, TRAPPC2B, TRAPPC6B, TRIM13, TRPC4AP, TRPV1, TRPV4, TSHR, TSNAXIP1
- TUSC3, TXNDC12, TXNDC5, UBE2G1, UBE2G2, UBE2J1, UBE2J2, UBE2V1, UBQLN1, UGCG, UGGT1, UGT1A1, UGT1A3, UGT1A4, UGT1A6, UGT1A8, UGT1A9, UGT2A1, UGT2A2, UGT2B10, UGT2B11, UGT2B17, UGT2B28, UGT2B4, UGT2B7, ULK1, UNC50, UPK1A, UPK1B, UPK3A, UPK3B, URI1, USE1, USP20, USP33, VCP, VCPIP1, VHL, VKORC1, VKORC1L1, VMA21, VMP1, VOPP1, VPREB3, VPS26A, VPS35, VRK2, VWF, WFS1, XK
- YIPF1, YIPF3, YIPF4, YIPF6, YKT6, YWHAG, ZDHHC15, ZDHHC16, ZFYVE1, ZMPSTE24, ZW10